MNXR130288: carboxylesterase

Reaction: hexadecanoate + 4-nitrophenol = p-Nitrophenyl hexadecanoate + H2O
Not balanced or not checked.
Compounds:
- hexadecanoate (MNXM108; chebi:7896), C16H31O2, charge -1, SMILES CCCCCCCCCCCCCCCC(=O)[O-]
- 4-nitrophenol (MNXM526; chebi:57917), C6H4NO3, charge -1, SMILES O=[N+]([O-])C1=CC=C([O-])C=C1
- p-Nitrophenyl hexadecanoate (MNXM168779; sabiorkM:26239)
- H2O (WATER; mnx:WATER), H2O, charge 0, SMILES [H]O[H]
EC numbers: 3.1.1.1 (carboxylesterase)

The same reaction in each source database:
- SABIO-RK 11165: H2O + p-Nitrophenyl hexadecanoate = Palmitate + p-Nitrophenol
